Dinocton 6
KEGG compound C18922

Properties:
Formula: C16H22N2O7
Exact mass: 354.1427
Mol weight: 354.3551

Classification:
Pesticides > Obsolete pesticides > Fungicides > Others

Cross-references:
CAS: 32534-96-6
PubChem: 124489594
ChEBI: 82064
